4-deoxy-L-threo-5-hexosulose-uronate ketol-isomerase (kduI, b2843, UniProt Q46938); also called 5-keto-4-deoxyuronate isomerase, DKI isomerase

Organism: Escherichia coli K-12 MG1655
EC: 5.3.1.17
General function: Involved in 4-deoxy-L-threo-5-hexosulose-uronate ketol-isomerase activity
Specific function: 4-deoxy-L-threo-5-hexosulose uronate = 3- deoxy-D-glycero-2,5-hexodiulosonate

Pathways
Collection of Reactions without pathways (PW001891); Pentose and glucuronate interconversions (ec00040)

Metabolites
(4S)-4,6-Dihydroxy-2,5-dioxohexanoate; 5-Dehydro-4-deoxy-D-glucuronate

Gene Ontology
Function: 4-deoxy-L-threo-5-hexosulose-uronate ketol-isomerase activity; catalytic activity; intramolecular oxidoreductase activity; intramolecular oxidoreductase activity, interconverting aldoses and ketoses; isomerase activity
Process: carbohydrate metabolic process; cellular polysaccharide catabolic process; metabolic process; pectin catabolic process; polysaccharide catabolic process; polysaccharide metabolic process; primary metabolic process

References
PMID 9278503, PMID 9761873, PMID 16738553